Simplified overview of ISGs and their actions in kidney diseases
Interferon-Stimulated Genes: Novel Targets in Renal Pathogenesis. Meng Jia, et al. Kidney Dis (Basel). 2025;11(1). PMC12165645, F1

Simplified overview of ISGs and their actions in kidney diseases. ISGs play a crucial role in kidney diseases. dsRNA, a common viral signature, triggers the activation of ISGs through pathways such as JAK/STAT and PKR. This activation cascade leads to a series of pathological events in the kidney, including tubular injury, fibrosis, and ER stress. Among the ISGs, ISG15 stands out for its significant contribution to fibrosis promotion and cellular proliferation. Additionally, ISG56 and OAS1 have been implicated in glomerular damage. The intricate interplay between these ISGs and their downstream effects underscores the complex nature of kidney pathology, suggesting that ISGs may serve as novel therapeutic targets in the treatment of kidney injury

Possible Homo sapiens genes, matched automatically to the figure's text: IFIT1, ISG15, TEC, OAS1, ISG20
